A drug

Properties
Formula: C23H22ClN3O2
Exact mass: 407.1401
Mol weight: 407.89

Efficacy
Antianxiety

Pathways of the targets
Neuroactive ligand-receptor interaction (hsa04080)
GABAergic synapse (hsa04727)

Class
Neuropsychiatric agent
DG01836  Non-benzodiazepine sedative-hypnotics
DG01567  GABA-A receptor agonist

This drug is Pagoclone (USAN/INN).
KEGG drug D02616
Also called: Bextra (TN)

Classification
Drug groups > Neuropsychiatric agent > DG01836  Non-benzodiazepine sedative-hypnotics
Drug groups > Neuropsychiatric agent > DG01567  GABA-A receptor agonist
Target-based classification of drugs > Ion channels > Ligand-gated ion channels > GABA (ionotropic) > GABR

Cross-references
CAS: 133737-32-3
PubChem: 17396786
LigandBox: D02616
